2,4,5,2',5'-pentachlorobiphenyl (part 11 of 17)
Mus musculus, Comparative Toxicogenomics Database, MeSH C009828

- [2,4,4'-trichlorobiphenyl co-treated with 2,5,2',5'-tetrachlorobiphenyl co-treated with 2,4,5,2',5'-pentachlorobiphenyl co-treated with 2,2',3',4,4',5-hexachlorobiphenyl co-treated with 2,4,5,2',4',5'-hexachlorobiphenyl co-treated with PCB 180] results in decreased expression of OR13C7B mRNA (PMID 25510870)
- [2,4,4'-trichlorobiphenyl co-treated with 2,5,2',5'-tetrachlorobiphenyl co-treated with 2,4,5,2',5'-pentachlorobiphenyl co-treated with 2,2',3',4,4',5-hexachlorobiphenyl co-treated with 2,4,5,2',4',5'-hexachlorobiphenyl co-treated with PCB 180] results in decreased expression of OR1AD8 mRNA (PMID 25510870)
- [2,4,4'-trichlorobiphenyl co-treated with 2,5,2',5'-tetrachlorobiphenyl co-treated with 2,4,5,2',5'-pentachlorobiphenyl co-treated with 2,2',3',4,4',5-hexachlorobiphenyl co-treated with 2,4,5,2',4',5'-hexachlorobiphenyl co-treated with PCB 180] results in increased expression of OR1E32 mRNA (PMID 25510870)
- [2,4,4'-trichlorobiphenyl co-treated with 2,5,2',5'-tetrachlorobiphenyl co-treated with 2,4,5,2',5'-pentachlorobiphenyl co-treated with 2,2',3',4,4',5-hexachlorobiphenyl co-treated with 2,4,5,2',4',5'-hexachlorobiphenyl co-treated with PCB 180] results in increased expression of OR1F19 mRNA (PMID 25510870)
- [2,4,4'-trichlorobiphenyl co-treated with 2,5,2',5'-tetrachlorobiphenyl co-treated with 2,4,5,2',5'-pentachlorobiphenyl co-treated with 2,2',3',4,4',5-hexachlorobiphenyl co-treated with 2,4,5,2',4',5'-hexachlorobiphenyl co-treated with PCB 180] results in increased expression of OR1J11 mRNA (PMID 25510870)
- [2,4,4'-trichlorobiphenyl co-treated with 2,5,2',5'-tetrachlorobiphenyl co-treated with 2,4,5,2',5'-pentachlorobiphenyl co-treated with 2,2',3',4,4',5-hexachlorobiphenyl co-treated with 2,4,5,2',4',5'-hexachlorobiphenyl co-treated with PCB 180] results in decreased expression of OR1L8 mRNA (PMID 25510870)
- [2,4,4'-trichlorobiphenyl co-treated with 2,5,2',5'-tetrachlorobiphenyl co-treated with 2,4,5,2',5'-pentachlorobiphenyl co-treated with 2,2',3',4,4',5-hexachlorobiphenyl co-treated with 2,4,5,2',4',5'-hexachlorobiphenyl co-treated with PCB 180] results in decreased expression of OR2A25 mRNA (PMID 25510870)
- [2,4,4'-trichlorobiphenyl co-treated with 2,5,2',5'-tetrachlorobiphenyl co-treated with 2,4,5,2',5'-pentachlorobiphenyl co-treated with 2,2',3',4,4',5-hexachlorobiphenyl co-treated with 2,4,5,2',4',5'-hexachlorobiphenyl co-treated with PCB 180] affects the expression of OR2AG1 mRNA (PMID 25510870)
- [2,4,4'-trichlorobiphenyl co-treated with 2,5,2',5'-tetrachlorobiphenyl co-treated with 2,4,5,2',5'-pentachlorobiphenyl co-treated with 2,2',3',4,4',5-hexachlorobiphenyl co-treated with 2,4,5,2',4',5'-hexachlorobiphenyl co-treated with PCB 180] results in decreased expression of OR2AG13 mRNA (PMID 25510870)
- [2,4,4'-trichlorobiphenyl co-treated with 2,5,2',5'-tetrachlorobiphenyl co-treated with 2,4,5,2',5'-pentachlorobiphenyl co-treated with 2,2',3',4,4',5-hexachlorobiphenyl co-treated with 2,4,5,2',4',5'-hexachlorobiphenyl co-treated with PCB 180] results in decreased expression of OR2AG2B mRNA (PMID 25510870)
- [2,4,4'-trichlorobiphenyl co-treated with 2,5,2',5'-tetrachlorobiphenyl co-treated with 2,4,5,2',5'-pentachlorobiphenyl co-treated with 2,2',3',4,4',5-hexachlorobiphenyl co-treated with 2,4,5,2',4',5'-hexachlorobiphenyl co-treated with PCB 180] results in decreased expression of OR2K2 mRNA (PMID 25510870)
- [2,4,4'-trichlorobiphenyl co-treated with 2,5,2',5'-tetrachlorobiphenyl co-treated with 2,4,5,2',5'-pentachlorobiphenyl co-treated with 2,2',3',4,4',5-hexachlorobiphenyl co-treated with 2,4,5,2',4',5'-hexachlorobiphenyl co-treated with PCB 180] results in decreased expression of OR2Z9 mRNA (PMID 25510870)
- [2,4,4'-trichlorobiphenyl co-treated with 2,5,2',5'-tetrachlorobiphenyl co-treated with 2,4,5,2',5'-pentachlorobiphenyl co-treated with 2,2',3',4,4',5-hexachlorobiphenyl co-treated with 2,4,5,2',4',5'-hexachlorobiphenyl co-treated with PCB 180] results in decreased expression of OR3A1B mRNA (PMID 25510870)
- [2,4,4'-trichlorobiphenyl co-treated with 2,5,2',5'-tetrachlorobiphenyl co-treated with 2,4,5,2',5'-pentachlorobiphenyl co-treated with 2,2',3',4,4',5-hexachlorobiphenyl co-treated with 2,4,5,2',4',5'-hexachlorobiphenyl co-treated with PCB 180] results in decreased expression of OR3A1C mRNA (PMID 25510870)
- [2,4,4'-trichlorobiphenyl co-treated with 2,5,2',5'-tetrachlorobiphenyl co-treated with 2,4,5,2',5'-pentachlorobiphenyl co-treated with 2,2',3',4,4',5-hexachlorobiphenyl co-treated with 2,4,5,2',4',5'-hexachlorobiphenyl co-treated with PCB 180] results in decreased expression of OR4A67 mRNA (PMID 25510870)
- [2,4,4'-trichlorobiphenyl co-treated with 2,5,2',5'-tetrachlorobiphenyl co-treated with 2,4,5,2',5'-pentachlorobiphenyl co-treated with 2,2',3',4,4',5-hexachlorobiphenyl co-treated with 2,4,5,2',4',5'-hexachlorobiphenyl co-treated with PCB 180] results in decreased expression of OR4C100 mRNA (PMID 25510870)
- [2,4,4'-trichlorobiphenyl co-treated with 2,5,2',5'-tetrachlorobiphenyl co-treated with 2,4,5,2',5'-pentachlorobiphenyl co-treated with 2,2',3',4,4',5-hexachlorobiphenyl co-treated with 2,4,5,2',4',5'-hexachlorobiphenyl co-treated with PCB 180] results in decreased expression of OR4C3 mRNA (PMID 25510870)
- [2,4,4'-trichlorobiphenyl co-treated with 2,5,2',5'-tetrachlorobiphenyl co-treated with 2,4,5,2',5'-pentachlorobiphenyl co-treated with 2,2',3',4,4',5-hexachlorobiphenyl co-treated with 2,4,5,2',4',5'-hexachlorobiphenyl co-treated with PCB 180] results in decreased expression of OR4D2 mRNA (PMID 25510870)
- [2,4,4'-trichlorobiphenyl co-treated with 2,5,2',5'-tetrachlorobiphenyl co-treated with 2,4,5,2',5'-pentachlorobiphenyl co-treated with 2,2',3',4,4',5-hexachlorobiphenyl co-treated with 2,4,5,2',4',5'-hexachlorobiphenyl co-treated with PCB 180] results in decreased expression of OR51H1 mRNA (PMID 25510870)
- [2,4,4'-trichlorobiphenyl co-treated with 2,5,2',5'-tetrachlorobiphenyl co-treated with 2,4,5,2',5'-pentachlorobiphenyl co-treated with 2,2',3',4,4',5-hexachlorobiphenyl co-treated with 2,4,5,2',4',5'-hexachlorobiphenyl co-treated with PCB 180] results in decreased expression of OR51K2 mRNA (PMID 25510870)
- [2,4,4'-trichlorobiphenyl co-treated with 2,5,2',5'-tetrachlorobiphenyl co-treated with 2,4,5,2',5'-pentachlorobiphenyl co-treated with 2,2',3',4,4',5-hexachlorobiphenyl co-treated with 2,4,5,2',4',5'-hexachlorobiphenyl co-treated with PCB 180] results in decreased expression of OR52E3 mRNA (PMID 25510870)
- [2,4,4'-trichlorobiphenyl co-treated with 2,5,2',5'-tetrachlorobiphenyl co-treated with 2,4,5,2',5'-pentachlorobiphenyl co-treated with 2,2',3',4,4',5-hexachlorobiphenyl co-treated with 2,4,5,2',4',5'-hexachlorobiphenyl co-treated with PCB 180] results in decreased expression of OR52X1 mRNA (PMID 25510870)
- [2,4,4'-trichlorobiphenyl co-treated with 2,5,2',5'-tetrachlorobiphenyl co-treated with 2,4,5,2',5'-pentachlorobiphenyl co-treated with 2,2',3',4,4',5-hexachlorobiphenyl co-treated with 2,4,5,2',4',5'-hexachlorobiphenyl co-treated with PCB 180] results in decreased expression of OR56B35 mRNA (PMID 25510870)
- [2,4,4'-trichlorobiphenyl co-treated with 2,5,2',5'-tetrachlorobiphenyl co-treated with 2,4,5,2',5'-pentachlorobiphenyl co-treated with 2,2',3',4,4',5-hexachlorobiphenyl co-treated with 2,4,5,2',4',5'-hexachlorobiphenyl co-treated with PCB 180] results in decreased expression of OR5A1 mRNA (PMID 25510870)
- [2,4,4'-trichlorobiphenyl co-treated with 2,5,2',5'-tetrachlorobiphenyl co-treated with 2,4,5,2',5'-pentachlorobiphenyl co-treated with 2,2',3',4,4',5-hexachlorobiphenyl co-treated with 2,4,5,2',4',5'-hexachlorobiphenyl co-treated with PCB 180] results in decreased expression of OR5AC16 mRNA (PMID 25510870)
- [2,4,4'-trichlorobiphenyl co-treated with 2,5,2',5'-tetrachlorobiphenyl co-treated with 2,4,5,2',5'-pentachlorobiphenyl co-treated with 2,2',3',4,4',5-hexachlorobiphenyl co-treated with 2,4,5,2',4',5'-hexachlorobiphenyl co-treated with PCB 180] results in decreased expression of OR5AK4 mRNA (PMID 25510870)
- [2,4,4'-trichlorobiphenyl co-treated with 2,5,2',5'-tetrachlorobiphenyl co-treated with 2,4,5,2',5'-pentachlorobiphenyl co-treated with 2,2',3',4,4',5-hexachlorobiphenyl co-treated with 2,4,5,2',4',5'-hexachlorobiphenyl co-treated with PCB 180] results in decreased expression of OR5AL5 mRNA (PMID 25510870)
- [2,4,4'-trichlorobiphenyl co-treated with 2,5,2',5'-tetrachlorobiphenyl co-treated with 2,4,5,2',5'-pentachlorobiphenyl co-treated with 2,2',3',4,4',5-hexachlorobiphenyl co-treated with 2,4,5,2',4',5'-hexachlorobiphenyl co-treated with PCB 180] results in decreased expression of OR5AQ1 mRNA (PMID 25510870)
- [2,4,4'-trichlorobiphenyl co-treated with 2,5,2',5'-tetrachlorobiphenyl co-treated with 2,4,5,2',5'-pentachlorobiphenyl co-treated with 2,2',3',4,4',5-hexachlorobiphenyl co-treated with 2,4,5,2',4',5'-hexachlorobiphenyl co-treated with PCB 180] results in decreased expression of OR5BH3 mRNA (PMID 25510870)
- [2,4,4'-trichlorobiphenyl co-treated with 2,5,2',5'-tetrachlorobiphenyl co-treated with 2,4,5,2',5'-pentachlorobiphenyl co-treated with 2,2',3',4,4',5-hexachlorobiphenyl co-treated with 2,4,5,2',4',5'-hexachlorobiphenyl co-treated with PCB 180] results in decreased expression of OR5D43 mRNA (PMID 25510870)
- [2,4,4'-trichlorobiphenyl co-treated with 2,5,2',5'-tetrachlorobiphenyl co-treated with 2,4,5,2',5'-pentachlorobiphenyl co-treated with 2,2',3',4,4',5-hexachlorobiphenyl co-treated with 2,4,5,2',4',5'-hexachlorobiphenyl co-treated with PCB 180] results in decreased expression of OR5K8 mRNA (PMID 25510870)
- [2,4,4'-trichlorobiphenyl co-treated with 2,5,2',5'-tetrachlorobiphenyl co-treated with 2,4,5,2',5'-pentachlorobiphenyl co-treated with 2,2',3',4,4',5-hexachlorobiphenyl co-treated with 2,4,5,2',4',5'-hexachlorobiphenyl co-treated with PCB 180] results in increased expression of OR5P4 mRNA (PMID 25510870)
- [2,4,4'-trichlorobiphenyl co-treated with 2,5,2',5'-tetrachlorobiphenyl co-treated with 2,4,5,2',5'-pentachlorobiphenyl co-treated with 2,2',3',4,4',5-hexachlorobiphenyl co-treated with 2,4,5,2',4',5'-hexachlorobiphenyl co-treated with PCB 180] results in decreased expression of OR5V1B mRNA (PMID 25510870)
- [2,4,4'-trichlorobiphenyl co-treated with 2,5,2',5'-tetrachlorobiphenyl co-treated with 2,4,5,2',5'-pentachlorobiphenyl co-treated with 2,2',3',4,4',5-hexachlorobiphenyl co-treated with 2,4,5,2',4',5'-hexachlorobiphenyl co-treated with PCB 180] results in decreased expression of OR6A2 mRNA (PMID 25510870)
- [2,4,4'-trichlorobiphenyl co-treated with 2,5,2',5'-tetrachlorobiphenyl co-treated with 2,4,5,2',5'-pentachlorobiphenyl co-treated with 2,2',3',4,4',5-hexachlorobiphenyl co-treated with 2,4,5,2',4',5'-hexachlorobiphenyl co-treated with PCB 180] results in decreased expression of OR6AE1 mRNA (PMID 25510870)
- [2,4,4'-trichlorobiphenyl co-treated with 2,5,2',5'-tetrachlorobiphenyl co-treated with 2,4,5,2',5'-pentachlorobiphenyl co-treated with 2,2',3',4,4',5-hexachlorobiphenyl co-treated with 2,4,5,2',4',5'-hexachlorobiphenyl co-treated with PCB 180] results in decreased expression of OR6B2B mRNA (PMID 25510870)
- [2,4,4'-trichlorobiphenyl co-treated with 2,5,2',5'-tetrachlorobiphenyl co-treated with 2,4,5,2',5'-pentachlorobiphenyl co-treated with 2,2',3',4,4',5-hexachlorobiphenyl co-treated with 2,4,5,2',4',5'-hexachlorobiphenyl co-treated with PCB 180] results in decreased expression of OR6B9 mRNA (PMID 25510870)
- [2,4,4'-trichlorobiphenyl co-treated with 2,5,2',5'-tetrachlorobiphenyl co-treated with 2,4,5,2',5'-pentachlorobiphenyl co-treated with 2,2',3',4,4',5-hexachlorobiphenyl co-treated with 2,4,5,2',4',5'-hexachlorobiphenyl co-treated with PCB 180] results in decreased expression of OR6C201 mRNA (PMID 25510870)
- [2,4,4'-trichlorobiphenyl co-treated with 2,5,2',5'-tetrachlorobiphenyl co-treated with 2,4,5,2',5'-pentachlorobiphenyl co-treated with 2,2',3',4,4',5-hexachlorobiphenyl co-treated with 2,4,5,2',4',5'-hexachlorobiphenyl co-treated with PCB 180] results in decreased expression of OR6Y1 mRNA (PMID 25510870)
- [2,4,4'-trichlorobiphenyl co-treated with 2,5,2',5'-tetrachlorobiphenyl co-treated with 2,4,5,2',5'-pentachlorobiphenyl co-treated with 2,2',3',4,4',5-hexachlorobiphenyl co-treated with 2,4,5,2',4',5'-hexachlorobiphenyl co-treated with PCB 180] results in increased expression of OR7G31 mRNA (PMID 25510870)
- [2,4,4'-trichlorobiphenyl co-treated with 2,5,2',5'-tetrachlorobiphenyl co-treated with 2,4,5,2',5'-pentachlorobiphenyl co-treated with 2,2',3',4,4',5-hexachlorobiphenyl co-treated with 2,4,5,2',4',5'-hexachlorobiphenyl co-treated with PCB 180] results in decreased expression of OR8B12 mRNA (PMID 25510870)
- [2,4,4'-trichlorobiphenyl co-treated with 2,5,2',5'-tetrachlorobiphenyl co-treated with 2,4,5,2',5'-pentachlorobiphenyl co-treated with 2,2',3',4,4',5-hexachlorobiphenyl co-treated with 2,4,5,2',4',5'-hexachlorobiphenyl co-treated with PCB 180] results in decreased expression of OR8B55 mRNA (PMID 25510870)
- [2,4,4'-trichlorobiphenyl co-treated with 2,5,2',5'-tetrachlorobiphenyl co-treated with 2,4,5,2',5'-pentachlorobiphenyl co-treated with 2,2',3',4,4',5-hexachlorobiphenyl co-treated with 2,4,5,2',4',5'-hexachlorobiphenyl co-treated with PCB 180] results in increased expression of OR8C20 mRNA (PMID 25510870)
- [2,4,4'-trichlorobiphenyl co-treated with 2,5,2',5'-tetrachlorobiphenyl co-treated with 2,4,5,2',5'-pentachlorobiphenyl co-treated with 2,2',3',4,4',5-hexachlorobiphenyl co-treated with 2,4,5,2',4',5'-hexachlorobiphenyl co-treated with PCB 180] results in decreased expression of OR8K18 mRNA (PMID 25510870)
- [2,4,4'-trichlorobiphenyl co-treated with 2,5,2',5'-tetrachlorobiphenyl co-treated with 2,4,5,2',5'-pentachlorobiphenyl co-treated with 2,2',3',4,4',5-hexachlorobiphenyl co-treated with 2,4,5,2',4',5'-hexachlorobiphenyl co-treated with PCB 180] results in decreased expression of OR8K23 mRNA (PMID 25510870)
- [2,4,4'-trichlorobiphenyl co-treated with 2,5,2',5'-tetrachlorobiphenyl co-treated with 2,4,5,2',5'-pentachlorobiphenyl co-treated with 2,2',3',4,4',5-hexachlorobiphenyl co-treated with 2,4,5,2',4',5'-hexachlorobiphenyl co-treated with PCB 180] results in decreased expression of ORM1 mRNA (PMID 25510870)
- [2,4,4'-trichlorobiphenyl co-treated with 2,5,2',5'-tetrachlorobiphenyl co-treated with 2,4,5,2',5'-pentachlorobiphenyl co-treated with 2,2',3',4,4',5-hexachlorobiphenyl co-treated with 2,4,5,2',4',5'-hexachlorobiphenyl co-treated with PCB 180] results in increased expression of OTUD4 mRNA (PMID 25510870)
- [2,4,4'-trichlorobiphenyl co-treated with 2,5,2',5'-tetrachlorobiphenyl co-treated with 2,4,5,2',5'-pentachlorobiphenyl co-treated with 2,2',3',4,4',5-hexachlorobiphenyl co-treated with 2,4,5,2',4',5'-hexachlorobiphenyl co-treated with PCB 180] results in increased expression of OTX1 mRNA (PMID 25510870)
- [2,4,4'-trichlorobiphenyl co-treated with 2,5,2',5'-tetrachlorobiphenyl co-treated with 2,4,5,2',5'-pentachlorobiphenyl co-treated with 2,2',3',4,4',5-hexachlorobiphenyl co-treated with 2,4,5,2',4',5'-hexachlorobiphenyl co-treated with PCB 180] results in decreased expression of OVGP1 mRNA (PMID 25510870)
- [2,4,4'-trichlorobiphenyl co-treated with 2,5,2',5'-tetrachlorobiphenyl co-treated with 2,4,5,2',5'-pentachlorobiphenyl co-treated with 2,2',3',4,4',5-hexachlorobiphenyl co-treated with 2,4,5,2',4',5'-hexachlorobiphenyl co-treated with PCB 180] results in decreased expression of OXCT2A mRNA (PMID 25510870)
- [2,4,4'-trichlorobiphenyl co-treated with 2,5,2',5'-tetrachlorobiphenyl co-treated with 2,4,5,2',5'-pentachlorobiphenyl co-treated with 2,2',3',4,4',5-hexachlorobiphenyl co-treated with 2,4,5,2',4',5'-hexachlorobiphenyl co-treated with PCB 180] results in decreased expression of OXLD1 mRNA (PMID 25510870)
- [2,4,4'-trichlorobiphenyl co-treated with 2,5,2',5'-tetrachlorobiphenyl co-treated with 2,4,5,2',5'-pentachlorobiphenyl co-treated with 2,2',3',4,4',5-hexachlorobiphenyl co-treated with 2,4,5,2',4',5'-hexachlorobiphenyl co-treated with PCB 180] results in increased expression of PABPC2 mRNA (PMID 25510870)
- [2,4,4'-trichlorobiphenyl co-treated with 2,5,2',5'-tetrachlorobiphenyl co-treated with 2,4,5,2',5'-pentachlorobiphenyl co-treated with 2,2',3',4,4',5-hexachlorobiphenyl co-treated with 2,4,5,2',4',5'-hexachlorobiphenyl co-treated with PCB 180] results in decreased expression of PABPC6 mRNA (PMID 25510870)
- [2,4,4'-trichlorobiphenyl co-treated with 2,5,2',5'-tetrachlorobiphenyl co-treated with 2,4,5,2',5'-pentachlorobiphenyl co-treated with 2,2',3',4,4',5-hexachlorobiphenyl co-treated with 2,4,5,2',4',5'-hexachlorobiphenyl co-treated with PCB 180] results in increased expression of PADI4 mRNA (PMID 25510870)
- [2,4,4'-trichlorobiphenyl co-treated with 2,5,2',5'-tetrachlorobiphenyl co-treated with 2,4,5,2',5'-pentachlorobiphenyl co-treated with 2,2',3',4,4',5-hexachlorobiphenyl co-treated with 2,4,5,2',4',5'-hexachlorobiphenyl co-treated with PCB 180] results in decreased expression of PADI6 mRNA (PMID 25510870)
- [2,4,4'-trichlorobiphenyl co-treated with 2,5,2',5'-tetrachlorobiphenyl co-treated with 2,4,5,2',5'-pentachlorobiphenyl co-treated with 2,2',3',4,4',5-hexachlorobiphenyl co-treated with 2,4,5,2',4',5'-hexachlorobiphenyl co-treated with PCB 180] results in increased expression of PALB2 mRNA (PMID 25510870)
- [2,4,4'-trichlorobiphenyl co-treated with 2,5,2',5'-tetrachlorobiphenyl co-treated with 2,4,5,2',5'-pentachlorobiphenyl co-treated with 2,2',3',4,4',5-hexachlorobiphenyl co-treated with 2,4,5,2',4',5'-hexachlorobiphenyl co-treated with PCB 180] results in increased expression of PAPLN mRNA (PMID 25510870)
- [2,4,4'-trichlorobiphenyl co-treated with 2,5,2',5'-tetrachlorobiphenyl co-treated with 2,4,5,2',5'-pentachlorobiphenyl co-treated with 2,2',3',4,4',5-hexachlorobiphenyl co-treated with 2,4,5,2',4',5'-hexachlorobiphenyl co-treated with PCB 180] results in decreased expression of PAQR9 mRNA (PMID 25510870)
- [2,4,4'-trichlorobiphenyl co-treated with 2,5,2',5'-tetrachlorobiphenyl co-treated with 2,4,5,2',5'-pentachlorobiphenyl co-treated with 2,2',3',4,4',5-hexachlorobiphenyl co-treated with 2,4,5,2',4',5'-hexachlorobiphenyl co-treated with PCB 180] results in increased expression of PARP14 mRNA (PMID 25510870)
- [2,4,4'-trichlorobiphenyl co-treated with 2,5,2',5'-tetrachlorobiphenyl co-treated with 2,4,5,2',5'-pentachlorobiphenyl co-treated with 2,2',3',4,4',5-hexachlorobiphenyl co-treated with 2,4,5,2',4',5'-hexachlorobiphenyl co-treated with PCB 180] results in increased expression of PARPBP mRNA (PMID 25510870)
- [2,4,4'-trichlorobiphenyl co-treated with 2,5,2',5'-tetrachlorobiphenyl co-treated with 2,4,5,2',5'-pentachlorobiphenyl co-treated with 2,2',3',4,4',5-hexachlorobiphenyl co-treated with 2,4,5,2',4',5'-hexachlorobiphenyl co-treated with PCB 180] results in decreased expression of PARVA mRNA (PMID 25510870)
- [2,4,4'-trichlorobiphenyl co-treated with 2,5,2',5'-tetrachlorobiphenyl co-treated with 2,4,5,2',5'-pentachlorobiphenyl co-treated with 2,2',3',4,4',5-hexachlorobiphenyl co-treated with 2,4,5,2',4',5'-hexachlorobiphenyl co-treated with PCB 180] results in increased expression of PASK mRNA (PMID 25510870)
- [2,4,4'-trichlorobiphenyl co-treated with 2,5,2',5'-tetrachlorobiphenyl co-treated with 2,4,5,2',5'-pentachlorobiphenyl co-treated with 2,2',3',4,4',5-hexachlorobiphenyl co-treated with 2,4,5,2',4',5'-hexachlorobiphenyl co-treated with PCB 180] results in increased expression of PBK mRNA (PMID 25510870)
- [2,4,4'-trichlorobiphenyl co-treated with 2,5,2',5'-tetrachlorobiphenyl co-treated with 2,4,5,2',5'-pentachlorobiphenyl co-treated with 2,2',3',4,4',5-hexachlorobiphenyl co-treated with 2,4,5,2',4',5'-hexachlorobiphenyl co-treated with PCB 180] results in increased expression of PBRM1 mRNA (PMID 25510870)
- [2,4,4'-trichlorobiphenyl co-treated with 2,5,2',5'-tetrachlorobiphenyl co-treated with 2,4,5,2',5'-pentachlorobiphenyl co-treated with 2,2',3',4,4',5-hexachlorobiphenyl co-treated with 2,4,5,2',4',5'-hexachlorobiphenyl co-treated with PCB 180] results in decreased expression of PBX1 mRNA (PMID 25510870)
- [2,4,4'-trichlorobiphenyl co-treated with 2,5,2',5'-tetrachlorobiphenyl co-treated with 2,4,5,2',5'-pentachlorobiphenyl co-treated with 2,2',3',4,4',5-hexachlorobiphenyl co-treated with 2,4,5,2',4',5'-hexachlorobiphenyl co-treated with PCB 180] results in decreased expression of PCDH11X mRNA (PMID 25510870)
- [2,4,4'-trichlorobiphenyl co-treated with 2,5,2',5'-tetrachlorobiphenyl co-treated with 2,4,5,2',5'-pentachlorobiphenyl co-treated with 2,2',3',4,4',5-hexachlorobiphenyl co-treated with 2,4,5,2',4',5'-hexachlorobiphenyl co-treated with PCB 180] results in decreased expression of PCDH9 mRNA (PMID 25510870)
- [2,4,4'-trichlorobiphenyl co-treated with 2,5,2',5'-tetrachlorobiphenyl co-treated with 2,4,5,2',5'-pentachlorobiphenyl co-treated with 2,2',3',4,4',5-hexachlorobiphenyl co-treated with 2,4,5,2',4',5'-hexachlorobiphenyl co-treated with PCB 180] results in increased expression of PCDHA8 mRNA (PMID 25510870)
- [2,4,4'-trichlorobiphenyl co-treated with 2,5,2',5'-tetrachlorobiphenyl co-treated with 2,4,5,2',5'-pentachlorobiphenyl co-treated with 2,2',3',4,4',5-hexachlorobiphenyl co-treated with 2,4,5,2',4',5'-hexachlorobiphenyl co-treated with PCB 180] results in increased expression of PCDHB16 mRNA (PMID 25510870)
- [2,4,4'-trichlorobiphenyl co-treated with 2,5,2',5'-tetrachlorobiphenyl co-treated with 2,4,5,2',5'-pentachlorobiphenyl co-treated with 2,2',3',4,4',5-hexachlorobiphenyl co-treated with 2,4,5,2',4',5'-hexachlorobiphenyl co-treated with PCB 180] results in increased expression of PCDHB17 mRNA (PMID 25510870)
- [2,4,4'-trichlorobiphenyl co-treated with 2,5,2',5'-tetrachlorobiphenyl co-treated with 2,4,5,2',5'-pentachlorobiphenyl co-treated with 2,2',3',4,4',5-hexachlorobiphenyl co-treated with 2,4,5,2',4',5'-hexachlorobiphenyl co-treated with PCB 180] results in increased expression of PCDHB21 mRNA (PMID 25510870)
- [2,4,4'-trichlorobiphenyl co-treated with 2,5,2',5'-tetrachlorobiphenyl co-treated with 2,4,5,2',5'-pentachlorobiphenyl co-treated with 2,2',3',4,4',5-hexachlorobiphenyl co-treated with 2,4,5,2',4',5'-hexachlorobiphenyl co-treated with PCB 180] results in decreased expression of PCNP mRNA (PMID 25510870)
- [2,4,4'-trichlorobiphenyl co-treated with 2,5,2',5'-tetrachlorobiphenyl co-treated with 2,4,5,2',5'-pentachlorobiphenyl co-treated with 2,2',3',4,4',5-hexachlorobiphenyl co-treated with 2,4,5,2',4',5'-hexachlorobiphenyl co-treated with PCB 180] results in decreased expression of PCP2 mRNA (PMID 25510870)
- [2,4,4'-trichlorobiphenyl co-treated with 2,5,2',5'-tetrachlorobiphenyl co-treated with 2,4,5,2',5'-pentachlorobiphenyl co-treated with 2,2',3',4,4',5-hexachlorobiphenyl co-treated with 2,4,5,2',4',5'-hexachlorobiphenyl co-treated with PCB 180] results in decreased expression of PCSK1N mRNA (PMID 25510870)
- [2,4,4'-trichlorobiphenyl co-treated with 2,5,2',5'-tetrachlorobiphenyl co-treated with 2,4,5,2',5'-pentachlorobiphenyl co-treated with 2,2',3',4,4',5-hexachlorobiphenyl co-treated with 2,4,5,2',4',5'-hexachlorobiphenyl co-treated with PCB 180] results in increased expression of PCSK9 mRNA (PMID 25510870)
- [2,4,4'-trichlorobiphenyl co-treated with 2,5,2',5'-tetrachlorobiphenyl co-treated with 2,4,5,2',5'-pentachlorobiphenyl co-treated with 2,2',3',4,4',5-hexachlorobiphenyl co-treated with 2,4,5,2',4',5'-hexachlorobiphenyl co-treated with PCB 180] results in increased expression of PDE1C mRNA (PMID 25510870)
- [2,4,4'-trichlorobiphenyl co-treated with 2,5,2',5'-tetrachlorobiphenyl co-treated with 2,4,5,2',5'-pentachlorobiphenyl co-treated with 2,2',3',4,4',5-hexachlorobiphenyl co-treated with 2,4,5,2',4',5'-hexachlorobiphenyl co-treated with PCB 180] results in decreased expression of PDE4B mRNA (PMID 25510870)
- [2,4,4'-trichlorobiphenyl co-treated with 2,5,2',5'-tetrachlorobiphenyl co-treated with 2,4,5,2',5'-pentachlorobiphenyl co-treated with 2,2',3',4,4',5-hexachlorobiphenyl co-treated with 2,4,5,2',4',5'-hexachlorobiphenyl co-treated with PCB 180] results in increased expression of PDE4DIP mRNA (PMID 25510870)
- [2,4,4'-trichlorobiphenyl co-treated with 2,5,2',5'-tetrachlorobiphenyl co-treated with 2,4,5,2',5'-pentachlorobiphenyl co-treated with 2,2',3',4,4',5-hexachlorobiphenyl co-treated with 2,4,5,2',4',5'-hexachlorobiphenyl co-treated with PCB 180] results in increased expression of PDE5A mRNA (PMID 25510870)
- [2,4,4'-trichlorobiphenyl co-treated with 2,5,2',5'-tetrachlorobiphenyl co-treated with 2,4,5,2',5'-pentachlorobiphenyl co-treated with 2,2',3',4,4',5-hexachlorobiphenyl co-treated with 2,4,5,2',4',5'-hexachlorobiphenyl co-treated with PCB 180] results in decreased expression of PDE6H mRNA (PMID 25510870)
- [2,4,4'-trichlorobiphenyl co-treated with 2,5,2',5'-tetrachlorobiphenyl co-treated with 2,4,5,2',5'-pentachlorobiphenyl co-treated with 2,2',3',4,4',5-hexachlorobiphenyl co-treated with 2,4,5,2',4',5'-hexachlorobiphenyl co-treated with PCB 180] results in increased expression of PDE7A mRNA (PMID 25510870)
- [2,4,4'-trichlorobiphenyl co-treated with 2,5,2',5'-tetrachlorobiphenyl co-treated with 2,4,5,2',5'-pentachlorobiphenyl co-treated with 2,2',3',4,4',5-hexachlorobiphenyl co-treated with 2,4,5,2',4',5'-hexachlorobiphenyl co-treated with PCB 180] results in decreased expression of PDE7B mRNA (PMID 25510870)
- [2,4,4'-trichlorobiphenyl co-treated with 2,5,2',5'-tetrachlorobiphenyl co-treated with 2,4,5,2',5'-pentachlorobiphenyl co-treated with 2,2',3',4,4',5-hexachlorobiphenyl co-treated with 2,4,5,2',4',5'-hexachlorobiphenyl co-treated with PCB 180] results in increased expression of PDGFRA mRNA (PMID 25510870)
- [2,4,4'-trichlorobiphenyl co-treated with 2,5,2',5'-tetrachlorobiphenyl co-treated with 2,4,5,2',5'-pentachlorobiphenyl co-treated with 2,2',3',4,4',5-hexachlorobiphenyl co-treated with 2,4,5,2',4',5'-hexachlorobiphenyl co-treated with PCB 180] results in decreased expression of PDLIM2 mRNA (PMID 25510870)
- [2,4,4'-trichlorobiphenyl co-treated with 2,5,2',5'-tetrachlorobiphenyl co-treated with 2,4,5,2',5'-pentachlorobiphenyl co-treated with 2,2',3',4,4',5-hexachlorobiphenyl co-treated with 2,4,5,2',4',5'-hexachlorobiphenyl co-treated with PCB 180] results in decreased expression of PDP2 mRNA (PMID 25510870)
- [2,4,4'-trichlorobiphenyl co-treated with 2,5,2',5'-tetrachlorobiphenyl co-treated with 2,4,5,2',5'-pentachlorobiphenyl co-treated with 2,2',3',4,4',5-hexachlorobiphenyl co-treated with 2,4,5,2',4',5'-hexachlorobiphenyl co-treated with PCB 180] results in decreased expression of PDXK mRNA (PMID 25510870)
- [2,4,4'-trichlorobiphenyl co-treated with 2,5,2',5'-tetrachlorobiphenyl co-treated with 2,4,5,2',5'-pentachlorobiphenyl co-treated with 2,2',3',4,4',5-hexachlorobiphenyl co-treated with 2,4,5,2',4',5'-hexachlorobiphenyl co-treated with PCB 180] results in decreased expression of PDZD9 mRNA (PMID 25510870)
- [2,4,4'-trichlorobiphenyl co-treated with 2,5,2',5'-tetrachlorobiphenyl co-treated with 2,4,5,2',5'-pentachlorobiphenyl co-treated with 2,2',3',4,4',5-hexachlorobiphenyl co-treated with 2,4,5,2',4',5'-hexachlorobiphenyl co-treated with PCB 180] results in decreased expression of PENK mRNA (PMID 25510870)
- [2,4,4'-trichlorobiphenyl co-treated with 2,5,2',5'-tetrachlorobiphenyl co-treated with 2,4,5,2',5'-pentachlorobiphenyl co-treated with 2,2',3',4,4',5-hexachlorobiphenyl co-treated with 2,4,5,2',4',5'-hexachlorobiphenyl co-treated with PCB 180] results in decreased expression of PEX5L mRNA (PMID 25510870)
- [2,4,4'-trichlorobiphenyl co-treated with 2,5,2',5'-tetrachlorobiphenyl co-treated with 2,4,5,2',5'-pentachlorobiphenyl co-treated with 2,2',3',4,4',5-hexachlorobiphenyl co-treated with 2,4,5,2',4',5'-hexachlorobiphenyl co-treated with PCB 180] results in decreased expression of PFDN5 mRNA (PMID 25510870)
- [2,4,4'-trichlorobiphenyl co-treated with 2,5,2',5'-tetrachlorobiphenyl co-treated with 2,4,5,2',5'-pentachlorobiphenyl co-treated with 2,2',3',4,4',5-hexachlorobiphenyl co-treated with 2,4,5,2',4',5'-hexachlorobiphenyl co-treated with PCB 180] results in increased expression of PFKFB1 mRNA (PMID 25510870)
- [2,4,4'-trichlorobiphenyl co-treated with 2,5,2',5'-tetrachlorobiphenyl co-treated with 2,4,5,2',5'-pentachlorobiphenyl co-treated with 2,2',3',4,4',5-hexachlorobiphenyl co-treated with 2,4,5,2',4',5'-hexachlorobiphenyl co-treated with PCB 180] results in decreased expression of PFKP mRNA (PMID 25510870)
- [2,4,4'-trichlorobiphenyl co-treated with 2,5,2',5'-tetrachlorobiphenyl co-treated with 2,4,5,2',5'-pentachlorobiphenyl co-treated with 2,2',3',4,4',5-hexachlorobiphenyl co-treated with 2,4,5,2',4',5'-hexachlorobiphenyl co-treated with PCB 180] results in decreased expression of PGC mRNA (PMID 25510870)
- [2,4,4'-trichlorobiphenyl co-treated with 2,5,2',5'-tetrachlorobiphenyl co-treated with 2,4,5,2',5'-pentachlorobiphenyl co-treated with 2,2',3',4,4',5-hexachlorobiphenyl co-treated with 2,4,5,2',4',5'-hexachlorobiphenyl co-treated with PCB 180] results in decreased expression of PGR mRNA (PMID 25510870)
- [2,4,4'-trichlorobiphenyl co-treated with 2,5,2',5'-tetrachlorobiphenyl co-treated with 2,4,5,2',5'-pentachlorobiphenyl co-treated with 2,2',3',4,4',5-hexachlorobiphenyl co-treated with 2,4,5,2',4',5'-hexachlorobiphenyl co-treated with PCB 180] results in increased expression of PHF20L1 mRNA (PMID 25510870)
- [2,4,4'-trichlorobiphenyl co-treated with 2,5,2',5'-tetrachlorobiphenyl co-treated with 2,4,5,2',5'-pentachlorobiphenyl co-treated with 2,2',3',4,4',5-hexachlorobiphenyl co-treated with 2,4,5,2',4',5'-hexachlorobiphenyl co-treated with PCB 180] results in increased expression of PHF6 mRNA (PMID 25510870)
